Organism: Yersinia pestis (strain Pestoides F)

Sub-pathway: UDP-4-deoxy-4-formamido-beta-L-arabinose from UDP-alpha-D-glucuronate
Step 1 of 3: Bifunctional polymyxin resistance protein ArnA, gene arnA (YPDSF_0730), UniProt A4TIM4, EC 2.1.2.13, 1.1.1.305
  UDP-alpha-D-glucuronate + NAD(+) = UDP-beta-L-threo-pentopyranos-4-ulose + CO2 + NADH [RHEA:24702]
  UDP-4-amino-4-deoxy-beta-L-arabinose + (6R)-10-formyltetrahydrofolate = UDP-4-deoxy-4-formamido-beta-L-arabinose + (6S)-5,6,7,8-tetrahydrofolate + H(+) [RHEA:24706]
  Evidence for the pathway: by sequence model
Step 2 of 3: UDP-4-amino-4-deoxy-L-arabinose--oxoglutarate aminotransferase, gene arnB (YPDSF_0728), UniProt A4TIM2, EC 2.6.1.87
  UDP-4-amino-4-deoxy-beta-L-arabinose + 2-oxoglutarate = UDP-beta-L-threo-pentopyranos-4-ulose + L-glutamate [RHEA:24710]
  Cofactors: pyridoxal 5'-phosphate
  Function: Catalyzes the conversion of UDP-4-keto-arabinose (UDP-Ara4O) to UDP-4-amino-4-deoxy-L-arabinose (UDP-L-Ara4N). The modified arabinose is attached to lipid A and is required for resistance to polymyxin and cationic antimicrobial peptides.
  Evidence for the pathway: by sequence model
Step 3 of 3: Bifunctional polymyxin resistance protein ArnA, gene arnA (YPDSF_0730), UniProt A4TIM4, EC 2.1.2.13, 1.1.1.305
  UDP-alpha-D-glucuronate + NAD(+) = UDP-beta-L-threo-pentopyranos-4-ulose + CO2 + NADH [RHEA:24702]
  UDP-4-amino-4-deoxy-beta-L-arabinose + (6R)-10-formyltetrahydrofolate = UDP-4-deoxy-4-formamido-beta-L-arabinose + (6S)-5,6,7,8-tetrahydrofolate + H(+) [RHEA:24706]
  Evidence for the pathway: by sequence model

Pathway: UDP-4-deoxy-4-formamido-beta-L-arabinose biosynthesis (nucleotide-sugar biosynthesis) in Yersinia pestis (strain Pestoides F).
